enabled by DCS2 Scer
Organism: Saccharomyces cerevisiae S288C
Type: Gene Ontology causal activity model

Activities:
1. enzyme inhibitor activity, enabled by DCS2 [direct assay: PMID 16963086]
   input: DCS1 [PMID 16963086]

Gene products: DCS1, DCS2